Role of cholesterol and its derivatives in the HH pathway
Cholesterol and its derivatives in Sonic Hedgehog signaling and Cancer. Natalia A. Riobo. Curr Opin Pharmacol. ;12(6):736-741. PMC3675894, F3

Role of cholesterol and its derivatives in the HH pathway. Arrows indicate positive interactions, stopped lines indicate inhibition of the component.
